C1c-C1d:*-O1a:C1a+C1b+C5a-C1a+C1b+C1c; C5a-C1c:*-*:C1c+C6a+O5a-C1d+C6a+O1a
KEGG reaction class RC01714 (atom-type changes at the reaction centre, the different atoms and the matched atoms)

## Substrate-product pairs
- (S)-3-Methyl-2-oxopentanoic acid / (R)-2,3-Dihydroxy-3-methylpentanoate

## Reactions
- (R)-2,3-Dihydroxy-3-methylpentanoate <=> (S)-3-Methyl-2-oxopentanoic acid + H2O (R05070)

## Pathways
- Valine, leucine and isoleucine biosynthesis (rn00290)
- Metabolic pathways (rn01100)
- Biosynthesis of secondary metabolites (rn01110)
- 2-Oxocarboxylic acid metabolism (rn01210)
- Biosynthesis of amino acids (rn01230)

## Orthologs
- dihydroxy-acid dehydratase [EC:4.2.1.9] (K01687)
